MNXR129577: glyceraldehyde-3-phosphate dehydrogenase (NADP(+))

Reaction: 3-Phospho-L-glycerate (MNXM166254) + NADPH (MNXM738702) = L-glyceraldehyde 3-phosphate (MNXM18911) + NADP(+) (MNXM5) + H2O (WATER)
Not balanced or not checked.
Compounds:
- 3-Phospho-L-glycerate (MNXM166254; sabiorkM:25115)
- NADPH (MNXM738702; chebi:57783), C21H26N7O17P3, charge -4, SMILES NC(=O)C1=CN([C@@H]2O[C@H](COP(=O)([O-])OP(=O)([O-])OC[C@H]3O[C@@H](N4C=NC5=C4N=CN=C5N)[C@H](OP(=O)([O-])[O-])[C@@H]3O)[C@@H](O)[C@H]2O)C=CC1
- L-glyceraldehyde 3-phosphate (MNXM18911; chebi:48932), C3H7O6P, charge 0, SMILES O=C[C@@H](O)COP(=O)(O)O
- NADP(+) (MNXM5; chebi:58349), C21H25N7O17P3, charge -3, SMILES NC(=O)C1=CC=C[N+]([C@@H]2O[C@H](COP(=O)([O-])OP(=O)([O-])OC[C@H]3O[C@@H](N4C=NC5=C4N=CN=C5N)[C@H](OP(=O)([O-])[O-])[C@@H]3O)[C@@H](O)[C@H]2O)=C1
- H2O (WATER; mnx:WATER), H2O, charge 0, SMILES [H]O[H]
EC numbers: 1.2.1.9 (glyceraldehyde-3-phosphate dehydrogenase (NADP(+)))

The same reaction in each source database:
- SABIO-RK 10273: H2O + NADP+ + L-Glyceraldehyde 3-phosphate = H+ + NADPH + 3-Phospho-L-glycerate
